Iron (part 2 of 3)
Mus musculus, Comparative Toxicogenomics Database, MeSH D007501

- Deferoxamine inhibits the reaction [[Iron-Dextran Complex results in increased abundance of Iron] which results in increased expression of TNFSF11] (PMID 38971422)
- [Iron-Dextran Complex results in increased abundance of Iron] which results in increased expression of TNFSF11 (PMID 38971422)
- TRF protein affects the metabolism of Iron (PMID 17194590)
- TRPC6 protein results in increased uptake of Iron (PMID 14640978)
- [Iron-Dextran Complex results in increased abundance of Iron] which results in increased expression of TXNIP mRNA (PMID 33393188)
- [Iron-Dextran Complex results in increased abundance of Iron] which results in increased expression of TXNIP protein (PMID 33393188)
- [Iron-Dextran Complex results in increased abundance of Iron] which results in decreased expression of TXNRD1 mRNA (PMID 33393188)
- [Iron-Dextran Complex results in increased abundance of Iron] which results in increased expression of TXNRD1 protein (PMID 33393188)

Effects on cell and tissue processes:
- Acetylcysteine inhibits the reaction [[Iron-Dextran Complex results in increased abundance of Iron] which results in increased apoptotic process], in Osteocytes, Cell Line (PMID 38971422)
- Acetylcysteine inhibits the reaction [[Iron-Dextran Complex results in increased abundance of Iron] which results in increased apoptotic process], in Osteocytes (PMID 38971422)
- Deferoxamine inhibits the reaction [[Iron-Dextran Complex results in increased abundance of Iron] which results in increased apoptotic process], in Osteocytes, Cell Line (PMID 38971422)
- Deferoxamine inhibits the reaction [[Iron-Dextran Complex results in increased abundance of Iron] which results in increased apoptotic process], in Osteocytes (PMID 38971422)
- [Iron-Dextran Complex results in increased abundance of Iron] which results in increased apoptotic process, in Osteocytes, Cell Line (PMID 38971422)
- [Iron-Dextran Complex results in increased abundance of Iron] which results in increased apoptotic process, in Osteocytes (PMID 38971422)
- Acetylcysteine inhibits the reaction [[Iron-Dextran Complex results in increased abundance of Iron] which results in increased bone resorption], in Spine, Cancellous Bone (PMID 38971422)
- Acetylcysteine inhibits the reaction [[Iron-Dextran Complex results in increased abundance of Iron] which results in increased bone resorption], in Femur, Cortical Bone (PMID 38971422)
- Acetylcysteine inhibits the reaction [[[Iron-Dextran Complex results in increased abundance of Iron] which results in increased bone resorption] which results in increased cleavage of COL1A1 protein], in Femur, Cancellous Bone (PMID 38971422)
- Deferoxamine inhibits the reaction [[Iron-Dextran Complex results in increased abundance of Iron] which results in increased bone resorption], in Spine, Cancellous Bone (PMID 38971422)
- Deferoxamine inhibits the reaction [[Iron-Dextran Complex results in increased abundance of Iron] which results in increased bone resorption], in Femur, Cortical Bone (PMID 38971422)
- Deferoxamine inhibits the reaction [[[Iron-Dextran Complex results in increased abundance of Iron] which results in increased bone resorption] which results in increased cleavage of COL1A1 protein], in Femur, Cancellous Bone (PMID 38971422)
- [Iron-Dextran Complex results in increased abundance of Iron] which results in increased bone resorption, in Femur, Cancellous Bone (PMID 38971422)
- [Iron-Dextran Complex results in increased abundance of Iron] which results in increased bone resorption, in Spine, Cancellous Bone (PMID 38971422)
- [Iron-Dextran Complex results in increased abundance of Iron] which results in increased bone resorption, in Femur, Cortical Bone (PMID 38971422)
- [[Iron-Dextran Complex results in increased abundance of Iron] which results in increased bone resorption] which results in increased cleavage of COL1A1 protein, in Femur, Cancellous Bone (PMID 38971422)
- Acetylcysteine inhibits the reaction [[Iron-Dextran Complex results in increased abundance of Iron] which results in increased cell population proliferation], in Osteocytes (PMID 38971422)
- AQP4 protein affects the reaction [[ferrous chloride results in increased abundance of Iron] which results in decreased cell population proliferation], in Astrocytes, Cells, Cultured (PMID 30914277)
- Deferoxamine inhibits the reaction [[Iron-Dextran Complex results in increased abundance of Iron] which results in increased cell population proliferation], in Osteocytes (PMID 38971422)
- [ferrous chloride results in increased abundance of Iron] which results in decreased cell population proliferation, in Astrocytes, Cells, Cultured (PMID 30914277)
- [Iron-Dextran Complex results in increased abundance of Iron] which results in increased cell population proliferation, in Osteocytes (PMID 38971422)
- Iron results in decreased cell population proliferation, in Monocytes (PMID 26416317)
- Iron results in decreased cell population proliferation, in B-Lymphocytes (PMID 26416317)
- Iron results in increased cell population proliferation, in Leukocytes (PMID 26416317)
- Iron results in increased cell population proliferation, in Neutrophils (PMID 26416317)
- Iron results in increased cell population proliferation, in Blood Platelets (PMID 26416317)
- Iron results in increased cell population proliferation, in T-Lymphocytes (PMID 26416317)
- SB 203580 inhibits the reaction [[ferrous chloride results in increased abundance of Iron] which results in decreased cell population proliferation], in Astrocytes, Cells, Cultured (PMID 30914277)
- U 0126 inhibits the reaction [[ferrous chloride results in increased abundance of Iron] which results in decreased cell population proliferation], in Astrocytes, Cells, Cultured (PMID 30914277)
- 2-(4-morpholinyl)-8-phenyl-4H-1-benzopyran-4-one affects the reaction [ADORA2B protein affects the reaction [[Palmitic Acid affects cellular iron ion homeostasis] which results in increased abundance of Iron]], in Chondrocytes, Cell Line, Tumor (PMID 38174997)
- 2-(4-morpholinyl)-8-phenyl-4H-1-benzopyran-4-one promotes the reaction [[Palmitic Acid affects cellular iron ion homeostasis] which results in increased abundance of Iron], in Chondrocytes, Cell Line, Tumor (PMID 38174997)
- [7,8-Dihydro-7,8-dihydroxybenzo(a)pyrene 9,10-oxide affects cellular iron ion homeostasis] which results in increased abundance of Iron, in Neurons, Cell Line, Transformed (PMID 39826883)
- [Acetaminophen results in decreased cellular iron ion homeostasis] which results in increased abundance of Iron, in Hepatocytes, Cell Line, Tumor (PMID 34401974)
- ACSL3 protein inhibits the reaction [[7,8-Dihydro-7,8-dihydroxybenzo(a)pyrene 9,10-oxide affects cellular iron ion homeostasis] which results in increased abundance of Iron], in Neurons, Cell Line, Transformed (PMID 39826883)
- ADORA2B protein affects the reaction [[Palmitic Acid affects cellular iron ion homeostasis] which results in increased abundance of Iron], in Chondrocytes, Cell Line, Tumor (PMID 38174997)
- ADORA2B protein affects the reaction [[[Palmitic Acid affects cellular iron ion homeostasis] which results in increased abundance of Iron] which results in increased ferroptosis], in Chondrocytes, Cell Line, Tumor (PMID 38174997)
- ADORA2B protein inhibits the reaction [MYC protein inhibits the reaction [[Palmitic Acid affects cellular iron ion homeostasis] which results in increased abundance of Iron]], in Chondrocytes, Cell Line, Tumor (PMID 38174997)
- ADORA2B protein promotes the reaction [[Palmitic Acid affects cellular iron ion homeostasis] which results in increased abundance of Iron], in Chondrocytes, Cell Line, Tumor (PMID 38174997)
- [[Air Pollutants results in increased abundance of Particulate Matter] which results in decreased cellular iron ion homeostasis] which results in increased abundance of Iron, in Neural Stem Cells, Cell Line, Tumor (PMID 35608139)
- angoline inhibits the reaction [[monobutyl phthalate affects cellular iron ion homeostasis] which results in increased abundance of Iron], in Leydig Cells, Cell Line (PMID 37121744)
- [Benzene affects cellular iron ion homeostasis] which results in increased abundance of Iron, in Bone Marrow Cells (PMID 35661779)
- [butylbenzyl phthalate affects cellular iron ion homeostasis] which results in increased abundance of Iron, in Sertoli Cells, Cells, Cultured, Intracellular Space (PMID 39921026)
- [Cisplatin affects cellular iron ion homeostasis] which results in increased abundance of Iron, in Kidney (PMID 34785303)
- Deferoxamine inhibits the reaction [[Benzene affects cellular iron ion homeostasis] which results in increased abundance of Iron], in Bone Marrow Cells (PMID 35661779)
- Dichloroacetic Acid inhibits the reaction [[Formaldehyde affects cellular iron ion homeostasis] which results in increased abundance of Iron], in Hippocampus, Cell Line (PMID 33259821)
- [[Dietary Fats co-treated with Streptozocin] affects cellular iron ion homeostasis] which results in increased abundance of Iron, in Kidney (PMID 38483099)
- ferrostatin-1 inhibits the reaction [[7,8-Dihydro-7,8-dihydroxybenzo(a)pyrene 9,10-oxide affects cellular iron ion homeostasis] which results in increased abundance of Iron], in Neurons, Cell Line, Transformed (PMID 39826883)
- ferrostatin-1 inhibits the reaction [[Acetaminophen results in decreased cellular iron ion homeostasis] which results in increased abundance of Iron], in Hepatocytes, Cell Line, Tumor (PMID 34401974)
- ferrostatin-1 inhibits the reaction [[[Air Pollutants results in increased abundance of Particulate Matter] which results in decreased cellular iron ion homeostasis] which results in increased abundance of Iron], in Neural Stem Cells, Cell Line, Tumor (PMID 35608139)
- ferrostatin-1 inhibits the reaction [[Benzene affects cellular iron ion homeostasis] which results in increased abundance of Iron], in Bone Marrow Cells (PMID 35661779)
- ferrostatin-1 inhibits the reaction [[Cisplatin affects cellular iron ion homeostasis] which results in increased abundance of Iron], in Kidney (PMID 34785303)
- ferrostatin-1 inhibits the reaction [[monobutyl phthalate affects cellular iron ion homeostasis] which results in increased abundance of Iron], in Leydig Cells, Cell Line (PMID 37121744)
- ferrostatin-1 inhibits the reaction [[Sevoflurane affects cellular iron ion homeostasis] which results in increased abundance of Iron], in Hippocampus, Neurons, Cell Line, Transformed (PMID 39182851)
- [Formaldehyde affects cellular iron ion homeostasis] which results in increased abundance of Iron, in Hippocampus, Cell Line (PMID 33259821)
- [Formaldehyde affects cellular iron ion homeostasis] which results in increased abundance of Iron, in Hippocampus, Cells, Cultured (PMID 33259821)
- gap 27 peptide inhibits the reaction [[Cisplatin affects cellular iron ion homeostasis] which results in increased abundance of Iron], in Kidney (PMID 34785303)
- [IL1B protein affects cellular iron ion homeostasis] which results in increased abundance of Iron, in Cartilage, Chondrocytes, Cells, Cultured (PMID 38122922)
- Membrane Transport Modulators inhibits the reaction [[Acetaminophen results in decreased cellular iron ion homeostasis] which results in increased abundance of Iron], in Hepatocytes, Cell Line, Tumor (PMID 34401974)
- [monobutyl phthalate affects cellular iron ion homeostasis] which results in increased abundance of Iron, in Leydig Cells, Cell Line (PMID 37121744)
- MYC protein inhibits the reaction [[Palmitic Acid affects cellular iron ion homeostasis] which results in increased abundance of Iron], in Chondrocytes, Cell Line, Tumor (PMID 38174997)
- NFE2L2 protein affects the reaction [ruscogenin inhibits the reaction [[IL1B protein affects cellular iron ion homeostasis] which results in increased abundance of Iron]], in Cartilage, Chondrocytes, Cells, Cultured (PMID 38122922)
- [Palmitic Acid affects cellular iron ion homeostasis] which results in increased abundance of Iron, in Chondrocytes, Cell Line, Tumor (PMID 38174997)
- [Palmitic Acid affects cellular iron ion homeostasis] which results in increased abundance of Iron, in Hepatocytes, Cell Line, Transformed (PMID 39047806)
- [[Palmitic Acid affects cellular iron ion homeostasis] which results in increased abundance of Iron] which results in increased ferroptosis, in Chondrocytes, Cell Line, Tumor (PMID 38174997)
- PLIN4 protein promotes the reaction [[Sevoflurane affects cellular iron ion homeostasis] which results in increased abundance of Iron], in Hippocampus, Neurons, Cell Line, Transformed (PMID 39182851)
- Resveratrol inhibits the reaction [[Rotenone affects cellular iron ion homeostasis] which results in increased abundance of Iron], in Microglia, Cell Line, Transformed (PMID 34391968)
- Resveratrol inhibits the reaction [[[Rotenone affects cellular iron ion homeostasis] which results in increased abundance of Iron] which results in increased ferroptosis], in Microglia, Cell Line, Transformed (PMID 34391968)
- [Rotenone affects cellular iron ion homeostasis] which results in increased abundance of Iron, in Microglia, Cell Line, Transformed (PMID 34391968)
- [[Rotenone affects cellular iron ion homeostasis] which results in increased abundance of Iron] which results in increased ferroptosis, in Microglia, Cell Line, Transformed (PMID 34391968)
- ruscogenin inhibits the reaction [[IL1B protein affects cellular iron ion homeostasis] which results in increased abundance of Iron], in Cartilage, Chondrocytes, Cells, Cultured (PMID 38122922)
- salvianolic acid A inhibits the reaction [[Palmitic Acid affects cellular iron ion homeostasis] which results in increased abundance of Iron], in Hepatocytes, Cell Line, Transformed (PMID 39047806)
- [Sevoflurane affects cellular iron ion homeostasis] which results in increased abundance of Iron, in Hippocampus, Neurons, Cell Line, Transformed (PMID 39182851)
- [[Cadmium Chloride results in increased abundance of Cadmium] which affects cellular metal ion homeostasis] which affects the abundance of Iron, in Liver (PMID 35212737)
- [ferrous chloride results in increased abundance of Iron] which affects cell volume homeostasis, in Astrocytes, Cells, Cultured (PMID 30914277)
- astragaloside A inhibits the reaction [[Iron-Dextran Complex results in increased abundance of Iron] which results in decreased cytochrome-c oxidase activity], in Retina, Mitochondria (PMID 33285147)
- [Iron-Dextran Complex results in increased abundance of Iron] which results in decreased cytochrome-c oxidase activity, in Retina, Mitochondria (PMID 33285147)
- Acetylcysteine inhibits the reaction [[Iron-Dextran Complex results in increased abundance of Iron] which results in increased detection of oxidative stress], in Osteocytes (PMID 38971422)
- Acetylcysteine inhibits the reaction [[[Iron-Dextran Complex results in increased abundance of Iron] which results in increased detection of oxidative stress] which results in increased abundance of 8-Hydroxy-2'-Deoxyguanosine], in Osteocytes (PMID 38971422)
- Acetylcysteine inhibits the reaction [[[Iron-Dextran Complex results in increased abundance of Iron] which results in increased detection of oxidative stress] which results in increased abundance of Malondialdehyde], in Serum (PMID 38971422)
- Acetylcysteine inhibits the reaction [[[Iron-Dextran Complex results in increased abundance of Iron] which results in increased detection of oxidative stress] which results in increased abundance of Malondialdehyde], in Osteocytes, Cell Line, Intracellular Space (PMID 38971422)
- Acetylcysteine inhibits the reaction [[[Iron-Dextran Complex results in increased abundance of Iron] which results in increased detection of oxidative stress] which results in increased abundance of Reactive Oxygen Species], in Femur (PMID 38971422)
- Acetylcysteine inhibits the reaction [[[Iron-Dextran Complex results in increased abundance of Iron] which results in increased detection of oxidative stress] which results in increased abundance of Reactive Oxygen Species], in Osteocytes, Cell Line (PMID 38971422)
- Deferoxamine inhibits the reaction [[Iron-Dextran Complex results in increased abundance of Iron] which results in increased detection of oxidative stress], in Osteocytes (PMID 38971422)
- Deferoxamine inhibits the reaction [[[Iron-Dextran Complex results in increased abundance of Iron] which results in increased detection of oxidative stress] which results in increased abundance of 8-Hydroxy-2'-Deoxyguanosine], in Osteocytes (PMID 38971422)
- Deferoxamine inhibits the reaction [[[Iron-Dextran Complex results in increased abundance of Iron] which results in increased detection of oxidative stress] which results in increased abundance of Malondialdehyde], in Serum (PMID 38971422)
- Deferoxamine inhibits the reaction [[[Iron-Dextran Complex results in increased abundance of Iron] which results in increased detection of oxidative stress] which results in increased abundance of Malondialdehyde], in Osteocytes, Cell Line, Intracellular Space (PMID 38971422)
- Deferoxamine inhibits the reaction [[[Iron-Dextran Complex results in increased abundance of Iron] which results in increased detection of oxidative stress] which results in increased abundance of Reactive Oxygen Species], in Femur (PMID 38971422)
- Deferoxamine inhibits the reaction [[[Iron-Dextran Complex results in increased abundance of Iron] which results in increased detection of oxidative stress] which results in increased abundance of Reactive Oxygen Species], in Osteocytes, Cell Line (PMID 38971422)
- [Iron-Dextran Complex results in increased abundance of Iron] which results in increased detection of oxidative stress, in Femur (PMID 38971422)
- [Iron-Dextran Complex results in increased abundance of Iron] which results in increased detection of oxidative stress, in Serum (PMID 38971422)
- [Iron-Dextran Complex results in increased abundance of Iron] which results in increased detection of oxidative stress, in Osteocytes (PMID 38971422)
- [Iron-Dextran Complex results in increased abundance of Iron] which results in increased detection of oxidative stress, in Osteocytes, Cell Line (PMID 38971422)
- [[Iron-Dextran Complex results in increased abundance of Iron] which results in increased detection of oxidative stress] which results in increased abundance of 8-Hydroxy-2'-Deoxyguanosine, in Osteocytes (PMID 38971422)
- [[Iron-Dextran Complex results in increased abundance of Iron] which results in increased detection of oxidative stress] which results in increased abundance of Malondialdehyde, in Serum (PMID 38971422)
- [[Iron-Dextran Complex results in increased abundance of Iron] which results in increased detection of oxidative stress] which results in increased abundance of Malondialdehyde, in Osteocytes, Cell Line, Intracellular Space (PMID 38971422)
- [[Iron-Dextran Complex results in increased abundance of Iron] which results in increased detection of oxidative stress] which results in increased abundance of Reactive Oxygen Species, in Femur (PMID 38971422)
- [[Iron-Dextran Complex results in increased abundance of Iron] which results in increased detection of oxidative stress] which results in increased abundance of Reactive Oxygen Species, in Osteocytes, Cell Line (PMID 38971422)
- [[Carbon Tetrachloride results in increased susceptibility to Artesunate] which results in increased ferroptosis] which results in increased abundance of Iron, in Hepatic Stellate Cells (PMID 30551460)
- [Cisplatin results in increased ferroptosis] which results in increased abundance of Iron, in Kidney (PMID 38014886)
- cordycepin inhibits the reaction [[Cisplatin results in increased ferroptosis] which results in increased abundance of Iron], in Kidney (PMID 38014886)
- GSK3B protein affects the reaction [[Cisplatin results in increased ferroptosis] which results in increased abundance of Iron], in Kidney (PMID 38014886)
- [lipopolysaccharide, E coli O55-B5 results in increased ferroptosis] which results in increased abundance of Iron, in Lung (PMID 38454815)
- [Matrines results in increased ferroptosis] which results in increased abundance of Iron, in Liver (PMID 37716422)
- astragaloside A inhibits the reaction [[[Iron-Dextran Complex results in increased abundance of Iron] which affects glutathione metabolic process] which results in decreased abundance of Glutathione], in Retina (PMID 33285147)
- astragaloside A inhibits the reaction [[[Iron-Dextran Complex results in increased abundance of Iron] which affects glutathione metabolic process] which results in increased abundance of Glutathione Disulfide], in Retina (PMID 33285147)
